Curated chemical-gene interactions, Comparative Toxicogenomics Database
Organism: Danio rerio

Effects on cell and tissue processes:
- [propiconazole results in increased fatty acid metabolic process] which results in decreased abundance of the compound, in Tissues (PMID 30950260)
- [bisphenol A affects lipid metabolic process] which affects the abundance of the compound, in Tissues (PMID 36152365)
- [bisphenol AF affects lipid metabolic process] which affects the abundance of the compound, in Tissues (PMID 36152365)
- [bisphenol B affects lipid metabolic process] which affects the abundance of the compound, in Tissues (PMID 36152365)
- [bisphenol F affects lipid metabolic process] which affects the abundance of the compound, in Tissues (PMID 36152365)
- [bisphenol S affects lipid metabolic process] which affects the abundance of the compound, in Tissues (PMID 36152365)
- [[chromic chloride results in increased abundance of Chromium] which affects lipid metabolic process] which results in decreased abundance of the compound, in Embryo, Nonmammalian (PMID 36727205)
- [[Potassium Dichromate results in increased abundance of Chromium] which affects lipid metabolic process] which results in decreased abundance of the compound, in Embryo, Nonmammalian (PMID 36727205)

Compound: Palmitic Acid (MeSH D019308)
